Reaction: Daidzein <=> Anhydroglycinol
KEGG reaction R07725

Equation
Daidzein <=> Anhydroglycinol

Compounds
- Anhydroglycinol (C10200, C15H10O4)
- Daidzein (C10208, C15H10O4)

Substrate-product pairs
- Anhydroglycinol / Daidzein (RC03120)

Pathways
- Isoflavonoid biosynthesis (map00943)
- Biosynthesis of secondary metabolites (map01110)

Comment
- unclear reaction
- multi-step reaction
- incomplete reaction
